Organism: Shigella sonnei (strain Ss046)

Member: tRNA-cytidine(32) 2-sulfurtransferase, gene ttcA (SSON_1787), UniProt Q3Z194, EC 2.8.1.-
  cytidine(32) in tRNA + S-sulfanyl-L-cysteinyl-[cysteine desulfurase] + AH2 + ATP => 2-thiocytidine(32) in tRNA + L-cysteinyl-[cysteine desulfurase] + A + AMP + diphosphate + H(+) [RHEA:57048]
  Cofactors: Mg(2+), [4Fe-4S] cluster
  Location: Cytoplasm
  Evidence for the pathway: by sequence model
Member: Sulfur carrier protein TusA, gene tusA (SSON_3708), UniProt Q3YW58
  Location: Cytoplasm
  Function: Sulfur carrier protein involved in sulfur trafficking in the cell. Part of a sulfur-relay system required for 2-thiolation during synthesis of 2-thiouridine of the modified wobble base 5-methylaminomethyl-2-thiouridine (mnm(5)s(2)U) in tRNA. Interacts with IscS and stimulates its cysteine desulfurase activity. Accepts an activated sulfur from IscS, which is then transferred to TusD, and thus determines the direction of sulfur flow from IscS to 2-thiouridine formation. Also appears to be involved in sulfur transfer for the biosynthesis of molybdopterin.
  Evidence for the pathway: by sequence model

Pathway: tRNA modification in Shigella sonnei (strain Ss046).
